Reaction: Dag hs 18 2 20 4 + phosphate = Pa hs 18 2 20 4 + H2O
Not balanced or not checked.
Compounds:
- Dag hs 18 2 20 4 (MNXM146140; biggM:dag_hs_18_2_20_4)
- phosphate (MNXM9; chebi:43474), HO4P, charge -2, SMILES [H]OP(=O)([O-])[O-]
- Pa hs 18 2 20 4 (MNXM147257; biggM:pa_hs_18_2_20_4)
- H2O (WATER; mnx:WATER), H2O, charge 0, SMILES [H]O[H]

The same reaction in each source database:
- BiGG: Phosphate + Dag hs 18 2 20 4[c] = H2O H2O + Pa hs 18 2 20 4[c]

Names: PPAP 18 2 20 4

Source identifiers: BiGG PPAP_18_2_20_4
MetaNetX MNXR103089
